KCNK3 (Homo sapiens): relations recorded in Comparative Toxicogenomics Database
Gene-to-gene relations here were derived automatically, often by joining two papers through a shared chemical. They need not mean that one gene acts on the other.

KCNK3 is affected by 2,3,7,8-tetrachlorodibenzodioxine [PMID 29704546]; CH-223191 [PMID 29704546]; Licochalcone B [PMID 33647349]; N-methyl-4-phenylpyridinium [PMID 24810058]; aflatoxin B1 [PMID 30157460]; alpha-Sanshool [PMID 18568022]; aristolochic acid A [PMID 33212167]; atrazine [PMID 22378314]; benzo[a]pyrene [PMID 27901495]; bisphenol A [PMID 27685785]; butanal [PMID 26079696]; calcitriol [PMID 26485663]; carvedilol [PMID 21410455]; cyclosporin A [PMID 20106945]; doxorubicin [PMID 28940058, 29803840]; folic acid [PMID 21867686, 25629700]; gold molecular entity [PMID 34973136]; paclitaxel [PMID 15907983]; progesterone [PMID 18070364]; riociguat [PMID 30365877]; silicon dioxide [PMID 25895662]; sodium hydroxide [PMID 30365877]; sunitinib [PMID 31533062]; toluene [PMID 26717081]; valproic acid [PMID 21427059, 23179753, 29154799].
KCNK3 is in a complex with KCNK9.